A lipid-related gene of Macaca mulatta (LIPID MAPS Proteome Database).

Together, these records describe PGRMC2, progesterone receptor membrane component 2 (Macaca mulatta).